Reaction: H2O + N-Formyl-L-methionylaminoacyl-tRNA <-> Formate + L-Methionylaminoacyl-tRNA (SABIO-RK)